Organism: Saccharophagus degradans (strain 2-40 / ATCC 43961 / DSM 17024)

Sub-pathway: phosphatidylethanolamine from CDP-diacylglycerol
Step 2 of 2: Phosphatidylserine decarboxylase proenzyme, gene psd (Sde_2679), UniProt Q21H90, EC 4.1.1.65
  a 1,2-diacyl-sn-glycero-3-phospho-L-serine + H(+) = a 1,2-diacyl-sn-glycero-3-phosphoethanolamine + CO2 [RHEA:20828]
  Cofactors: pyruvate
  Location: Cell membrane; Peripheral membrane protein
  Evidence for the pathway: by sequence model

Pathway: phosphatidylethanolamine biosynthesis (phospholipid metabolism) in Saccharophagus degradans (strain 2-40 / ATCC 43961 / DSM 17024).
